Organism: Homo sapiens
Type: enzyme
EC: 3.4.19.12
Location: Cytoplasmic
General function: Involved in ubiquitin thiolesterase activity
Specific function: Thiol-dependent hydrolysis of ester, thioester, amide, peptide and isopeptide bonds formed by the C- terminal Gly of ubiquitin (a 76-residue protein attached to proteins as an intracellular targeting signal)
Domains: UCH (PF00443)

Associated metabolites
Water

Gene Ontology
Function: hydrolase activity, acting on ester bonds; catalytic activity; hydrolase activity; thiolester hydrolase activity; ubiquitin thiolesterase activity
Process: metabolic process; catabolic process; macromolecule catabolic process; cellular macromolecule catabolic process; modification-dependent macromolecule catabolic process; modification-dependent protein catabolic process; ubiquitin-dependent protein catabolic process

References
PMID 10958632

Protein: Ubiquitin carboxyl-terminal hydrolase 29 (gene USP29, UniProt Q9HBJ7, HMDBP10120, locus 19q13.43); also called Deubiquitinating enzyme 29, Ubiquitin thiolesterase 29, Ubiquitin-specific-processing protease 29